Organism: Escherichia coli K-12
EC: 2.7.7.18

## Reactions catalysed
nicotinate β-D-ribonucleotide + Adenosine triphosphate + Hydrogen Ion => Pyrophosphate + Nicotinic acid adenine dinucleotide

## Function
Involved in catalytic activity. Catalyzes the reversible adenylation of nicotinate mononucleotide (NaMN) to nicotinic acid adenine dinucleotide (NaAD).

Enzyme or complex: nicotinate-mononucleotide adenylyltransferase (Nicotinate-nucleotide adenylyltransferase, nadD, UniProt P0A752)